Proposed mechanisms for the action of ACF on melanoma cells under normoxic conditions
Acriflavine, a Potent Inhibitor of HIF-1α, Disturbs Glucose Metabolism and Suppresses ATF4-Protective Pathways in Melanoma under Non-hypoxic Conditions. Román Martí-Díaz, et al. Cancers (Basel). 2021 Jan;13(1):102. PMC7795823, F6

Proposed mechanisms for the action of ACF on melanoma cells under normoxic conditions. (A) This picture reproduces the adaptation of melanoma cells to physiological concentrations of glucose. Restriction of glucose availability to physiological concentrations induces the production of ROS [], which activate HIF-1α []. Activated HIF-1α induces glycolysis upregulation in cancer cells, a phenomenon known as the Warburg effect []. Thus, by increasing the conversion of pyruvate to lactate, the Warburg effect reduces ROS production by the mitochondrial OXPHOS. Activated AKT pathway contributed to glucose transport through GLUT1 plasmatic membrane translocation and activation of HIF-1α. ACF, by inhibiting HIF-1α, impedes PDK1 transcription, resulting in enhanced ROS production. In this metabolic scenario, ACF blocks the PI3K/PDPK1 pathway, resulting in impaired phosphorylation of AKT. Consistently with our results (A), inhibition of AKT phosphorylation by ACF would also result in reduced expression of HIF-1α [] under normoxic conditions. Red arrows indicate favored pathways in the presence of ACF. (B) Increased ROS levels induces ER stress, leading to the UPR []. Although ACF induces the phosphorylation of eIF2α, this is not traduced in elevated expression of ATF4. Since protein stability of ATF4 is dependent of an operative PDPK1/RSK2 pathway [], ACF induces the destabilization of ATF4 and, therefore, the inactivation of ATF4-adaptative pathways.

Automatic matches of the figure's words to Homo sapiens gene names (unchecked): ACF, PDPK1, ELF2, ATF4, PDK1
